# 4-aminobutyrate aminotransferase (gabT, PA0266); also called (S)-3-amino-2-methylpropionate transaminase, GABA aminotransferase, GABA-AT, Gamma-amino-N-butyrate transaminase, GABA transaminase, Glutamate:succinic semialdehyde transaminase, L-AIBAT

Organism: Pseudomonas aeruginosa PAO1
General function: Involved in 4-aminobutyrate transaminase activity
Specific function: 4-aminobutanoate + 2-oxoglutarate = succinate semialdehyde + L-glutamate

## Metabolites
(S)-b-aminoisobutyric acid; (S)-Methylmalonic acid semialdehyde; 2-Methyl-3-oxopropanoate; alpha-Ketoglutarate; beta-Alanine; gamma-Aminobutyric acid; L-Glutamate; Malonic semialdehyde; Oxoglutaric acid; Succinic acid semialdehyde

## Gene Ontology
Function: 4-aminobutyrate transaminase activity; binding; catalytic activity; cofactor binding; pyridoxal phosphate binding; transaminase activity; transferase activity; transferase activity, transferring nitrogenous groups
Process: cellular amino acid and derivative metabolic process; cellular amino acid derivative metabolic process; cellular metabolic process; gamma-aminobutyric acid metabolic process; metabolic process